A human disease entry

[Genes]
- GJB2 (gap junction protein beta 2)

This disease is Palmoplantar keratoderma with deafness.
KEGG disease H00716
Category: Congenital malformation

Palmoplantar keratoderma with deafness is a Cx26 disorder characterized by sensorineural hearing loss and palmoplantar keratoderma as observed for other Cx26 syndromic deafness disorders such as Vohwinkel syndrome and Bart-Pumphrey syndrome.

[Parent group]
- Palmoplantar keratoderma

[Classification]
- Human diseases in ICD-11 classification > 14 Diseases of the skin > Genetic and developmental disorders affecting the skin > EC20  Genetic disorders of keratinisation

[Comment]
- Vohwinkel syndrome and Bart-Pumphrey syndrome are described in H00714 and H00706, respectively.

[Cross-references]
- ICD-11: EC20.3
- MeSH: C536152
- OMIM: 148350

[References]
- Lee JR and White TW. Connexin-26 mutations in deafness and skin disease. Expert Rev Mol Med 11:e35 (2009) doi:10.1017/S1462399409001276
- Gerido DA et al. Aberrant hemichannel properties of Cx26 mutations causing skin disease and deafness. Am J Physiol Cell Physiol 293:C337-45 (2007) doi:10.1152/ajpcell.00626.2006
- de Zwart-Storm EA et al. A novel missense mutation in GJB2 disturbs gap junction protein transport and causes focal palmoplantar keratoderma with deafness. J Med Genet 45:161-6 (2008) doi:10.1136/jmg.2007.052332
- Birkenhager R et al. Autosomal dominant prelingual hearing loss with palmoplantar keratoderma syndrome: Variability in clinical expression from mutations of R75W and R75Q in the GJB2 gene. Am J Med Genet A 152A:1798-802 (2010) doi:10.1002/ajmg.a.33464
- Lee JY et al. Hereditary palmoplantar keratoderma and deafness resulting from genetic mutation of Connexin 26. J Korean Med Sci 25:1539-42 (2010) doi:10.3346/jkms.2010.25.10.1539
